Relations of Homo sapiens RBPJ in INOH, through Pathway Commons
The pairs below are inferred automatically from reactions and complexes. Any citations are for those, not for the pair itself. Where INOH names a whole class, such as kinases, every member is listed, tested or not.

RBPJ is in a complex with SKI; SKIL; SPEN [PMID 12374742, 16287852]; TLE1; TLE2; TLE3; TLE4.